Automatic matches of the figure's words to Mus musculus gene names (unchecked): tp, Egfr, pc, pk

Caption: (a): Constitutive B2R-TP interaction exists at the plasma membrane and nuclei implying possible B2R-TP association early during ontogenesis. (b): BK provokes positive allosteric modulation on IBOP resulting in synergistic ERK1/2 signaling possibly mediated via a biased signaling pathway in rat VSMC.
Paper: Heteromerization fingerprints between bradykinin B2 and thromboxane TP receptors in native cells. Oula K. Dagher, et al. PLoS One. 2019;14(5):e0216908. PMC6516669, F6
Pathway figure: Heteromerization fingerprints between bradykinin B2 and thromboxane TP receptors in native cells
